Organisms with evidence: Brassica napus, Spinacia oleracea, Arabidopsis thaliana
Source: PlantCyc 17.0

Reactions in order:
1. a [glycerolipid]-palmitate + dioxygen + 2 reduced ferredoxin [iron-sulfur] cluster + 2 H+ => a [glycerolipid]-(7Z)-hexadecenoate + 2 H2O + 2 oxidized ferredoxin [iron-sulfur] cluster (EC 1.14.19.42)
   enzyme: palmitoyl-lipid 7-desaturase [Arabidopsis thaliana], gene not recorded; located in chloroplast. Note: This palmitate desaturase is highly substrate specific. It introduces a cis double bond to palmitate of palmitate-containing monogalactosyldiacylglycerol.
2. a [glycerolipid]-(7Z)-hexadecenoate + 2 reduced ferredoxin [iron-sulfur] cluster + dioxygen + 2 H+ => a [glycerolipid]-(7Z,10Z)-hexadecadienoate + 2 oxidized ferredoxin [iron-sulfur] cluster + 2 H2O (EC 1.14.19.23)
   enzyme: (7Z)-hexadecenoyl-lipid 7-desaturase [Spinacia oleracea], encoded by FAD6; located in plastid membrane; evidence: PMID 7948918. Note: Acyl-lipid ω6 desaturase (n-6 desaturase) introduces the second double bond in the biosynthesis of 16:3 and 18:3 fatty acids, A plastidial membrane-bound n-6 desaturase was purified from spinach chloroplast envelope membranes. The molecular mass of the protein was estimated by SDS-PAGE to be 40 kDa. The highest specific activity of the desaturase in the final preparation was 196 nmol/min per mg protein with free oleate as the substrate. In vivo the enzyme does not act on free fatyty acids but on acids already linked to glycerolipids. The N-terminal amino acid sequence of the protein was determined and used for identification of the gene encoding it, which includes a 65 amino acids plastidial leader peptide. Comparison of the plastidial ω6 desaturase with the homologous enzyme from cyanobacteria showed about 50% amino acid homology. Comparison with other desaturases revealed three histidine boxes with the general sequence HXXXH that are highly conserved in all membrane-bound desaturases.
3. a [glycerolipid]-(7Z,10Z)-hexadecadienoate + dioxygen + 2 reduced ferredoxin [iron-sulfur] cluster + 2 H+ => a [glycerolipid]-(7Z,10Z,13Z)-hexadecatrienoate + 2 H2O + 2 oxidized ferredoxin [iron-sulfur] cluster (EC 1.14.19.35)
   enzyme: (7Z,10Z)-hexadecadienoyl-lipid 13-desaturase [Arabidopsis thaliana], gene not recorded; located in chloroplast; evidence: PMID 8226956. Note: Chloroplast omega-3 desaturase desaturates 16:2 and 18:2 fatty acids to 16:3 and 18:3 on all 16:2- or 18:2-containing chloroplast membrane lipids including phosphatidylglycerol, monogalactosyldiacylglycerol, digalactosyldiaclyglycerol, and sulfoguinovosyldiacylglycerol. However, the further desaturated products of phosphatidylglycerol are minor composites of the chloroplast membrane lipid pool.
   enzyme: (7Z,10Z)-hexadecadienoyl-lipid 13-desaturase [Arabidopsis thaliana], gene not recorded; located in chloroplast; evidence: PMID 7846164. Note: Fad8-encoded fatty acid desaturase is functionally equivalent to fad7-encoded desaturase. The fad8 gene expression is low temperature induced.

Genes (1): FAD6

This is the pathway (7Z,10Z,13Z)-hexadecatrienoate biosynthesis

Identifier: PWY-7590
Pathway class: Polyunsaturated Fatty Acid Biosynthesis
Expected taxonomic range: Viridiplantae
References: PMID 3741384, 15377388, 8226956, 12232435

Summary:
Plants that accumulate (7Z,10Z,13Z)-hexadeca-7,10,13-trienoate are termed 16:3 plants and include Brassica napus (rape), Spinacia oleracea (spinach), and Arabidopsis thaliana. In these plants, (7Z,10Z,13Z)-hexadeca-7,10,13-trienoate is the second-most-abundant fatty acid after α-linolenate, and can comprise up to 30% of the total fatty acid [PMID 3741384]. This polyunsaturated fatty acid is confined to the sn-2 position of monogalactosyldiacylglycerol (MGDG) and is a functional component of thylakoid membranes. (7Z,10Z,13Z)-Hexadecatrienoate is produced from palmitate which is incorporated into the lipid in a three-step desaturation pathway. The three desaturation reactions are catalyzed sequentially by ADS3, FAD6 [PMID 15377388], and FAD7 [PMID 8226956] or FAD8 [PMID 12232435].
